Autophagy pathways regulate trophoblast cell invasion and vascular remodelling
Autophagy in PE: Dispute, Role and Potential Target. Miao Xu, et al. Cell Prolif. 2025 Dec;58(12). PMC12686150, F1

The autophagy pathways regulate trophoblast cell invasion and vascular remodelling. This figure illustrates the molecular mechanisms regulating trophoblast cell (EVT) functions, divided into interstitial EVTs (iEVTs, left) and endovascular EVTs (enEVTs; right), with a focus on autophagy support. iEVTs, which invade the decidual stroma to anchor the placenta, are induced by hypoxia (via HIF‐1α), growth factors (e.g., TGF‐β, IGF‐II, EGF), and decidual signals (e.g., IL‐8, CCL14), activating PI3K/AKT/mTOR and wnt/β‐catenin pathways to promote invasion through MMP2 and MMP9. enEVTs, which remodel maternal spiral arteries to enhance placental blood flow, are driven by hypoxia, vascular remodelling factors (e.g., VEGF, PLGF, ANGPT2), and endothelial signals (e.g., Notch, NCAM1), engaging PI3K/AKT/mTOR and HIF‐1α/HIF‐1β pathways for vascular remodelling. Autophagy, depicted by the formation of isolation membranes, autophagosomes, and autolysosomes, is supported by key proteins within the nucleus, facilitating both iEVT and enEVT functions

Text mining of the figure suggests these Homo sapiens genes: CCL14, CPT1A, MGST1, PIGF, NCAM1, MTOR, ATG5, MMP2, MMP9, TFEB
